RHEA:65392: L-pipecolate + malonyl-CoA + 2 NADPH + 4 H(+) = (8aS)-octahydroindolizin-1-one + CO2 + 2 NADP(+) + CoA + 2 H2O

Left side:
- L-pipecolate [L-pipecolic acid zwitterion]: CHEBI:61185; formula C6H11NO2, charge 0; SMILES O=C([O-])[C@@H]1CCCC[NH2+]1
- malonyl-CoA [malonyl-CoA(5−)]: CHEBI:57384; formula C24H33N7O19P3S, charge -5; SMILES CC(C)(COP(=O)([O-])OP(=O)([O-])OC[C@H]1O[C@@H](n2cnc3c(N)ncnc32)[C@H](O)[C@@H]1OP(=O)([O-])[O-])[C@@H](O)C(=O)NCCC(=O)NCCSC(=O)CC(=O)[O-]
- 2 x NADPH [NADPH(4−)]: CHEBI:57783; formula C21H26N7O17P3, charge -4; SMILES NC(=O)C1=CN([C@@H]2O[C@H](COP(=O)([O-])OP(=O)([O-])OC[C@H]3O[C@@H](n4cnc5c(N)ncnc54)[C@H](OP(=O)([O-])[O-])[C@@H]3O)[C@@H](O)[C@H]2O)C=CC1
- 4 x H(+) [hydron]: CHEBI:15378; formula H, charge 1; SMILES [H+]
Right side:
- (8aS)-octahydroindolizin-1-one [(8aS)-octahydroindolizin-1-one(1+)]: CHEBI:167645; formula C8H14NO, charge 1; SMILES O=C1CC[NH+]2CCCC[C@@H]12
- CO2 [carbon dioxide]: CHEBI:16526; formula CO2, charge 0; SMILES O=C=O
- CoA [coenzyme A(4−)]: CHEBI:57287; formula C21H32N7O16P3S, charge -4; SMILES CC(C)(COP(=O)([O-])OP(=O)([O-])OC[C@H]1O[C@@H](n2cnc3c(N)ncnc32)[C@H](O)[C@@H]1OP(=O)([O-])[O-])[C@@H](O)C(=O)NCCC(=O)NCCS
- 2 x NADP(+) [NADP(3−)]: CHEBI:58349; formula C21H25N7O17P3, charge -3; SMILES NC(=O)c1ccc[n+]([C@@H]2O[C@H](COP(=O)([O-])OP(=O)([O-])OC[C@H]3O[C@@H](n4cnc5c(N)ncnc54)[C@H](OP(=O)([O-])[O-])[C@@H]3O)[C@@H](O)[C@H]2O)c1
- 2 x H2O [water]: CHEBI:15377; formula H2O, charge 0; SMILES O
Reaction SMILES (left to right): [H][C@@]1(C(=O)[O-])CCCC[NH2+]1.CC(C)(COP(=O)([O-])OP(=O)([O-])OC[C@H]1O[C@@H](N2C=NC3=C2N=CN=C3N)[C@H](O)[C@@H]1OP(=O)([O-])[O-])[C@@H](O)C(=O)NCCC(=O)NCCSC(=O)CC(=O)[O-].NC(=O)C1=CN([C@@H]2O[C@H](COP(=O)([O-])OP(=O)([O-])OC[C@H]3O[C@@H](N4C=NC5=C4N=CN=C5N)[C@H](OP(=O)([O-])[O-])[C@@H]3O)[C@@H](O)[C@H]2O)C=CC1.NC(=O)C1=CN([C@@H]2O[C@H](COP(=O)([O-])OP(=O)([O-])OC[C@H]3O[C@@H](N4C=NC5=C4N=CN=C5N)[C@H](OP(=O)([O-])[O-])[C@@H]3O)[C@@H](O)[C@H]2O)C=CC1.[H+].[H+].[H+].[H+]>>[H][C@@]12CCCC[NH+]1CCC2=O.O=C=O.NC(=O)C1=CC=C[N+]([C@@H]2O[C@H](COP(=O)([O-])OP(=O)([O-])OC[C@H]3O[C@@H](N4C=NC5=C4N=CN=C5N)[C@H](OP(=O)([O-])[O-])[C@@H]3O)[C@@H](O)[C@H]2O)=C1.NC(=O)C1=CC=C[N+]([C@@H]2O[C@H](COP(=O)([O-])OP(=O)([O-])OC[C@H]3O[C@@H](N4C=NC5=C4N=CN=C5N)[C@H](OP(=O)([O-])[O-])[C@@H]3O)[C@@H](O)[C@H]2O)=C1.CC(C)(COP(=O)([O-])OP(=O)([O-])OC[C@H]1O[C@@H](N2C=NC3=C2N=CN=C3N)[C@H](O)[C@@H]1OP(=O)([O-])[O-])[C@@H](O)C(=O)NCCC(=O)NCCS.[H]O[H].[H]O[H]
Status: approved, chemically balanced.

Enzymes curated in Swiss-Prot (2 proteins, 2 organisms):
- Metarhizium robertsii (strain ARSEF 23 / ATCC MYA-3075) (Metarhizium anisopliae (strain ARSEF 23)): swnK, PKS-NRPS hybrid synthetase swnK (E9F8M3; physiological direction left-to-right; experimental; PMID:32786262)
- Trichophyton mentagrophytes (strain ATCC MYA-4681 / CBS 112371) (Arthroderma benhamiae): swnK, PKS-NRPS hybrid synthetase swnK (D4AU31; physiological direction left-to-right; by similarity)

Literature: PMID:32786262
